A KEGG ortholog group

Pathways:
* Neuroactive ligand-receptor interaction (map04080)
* Neuroactive ligand signaling (map04082)
* Glutamatergic synapse (map04724)
* map04900 (map04900)

Functional classification:
* KEGG Orthology (KO) > Brite Hierarchies > Protein families: signaling and cellular processes > Ion channels
* Ion channels > Ligand-gated channels > Glutamate (ionotropic)

Name of this ortholog: glutamate receptor, ionotropic kainate 1
KEGG ortholog K05201
Symbol: GRIK1

Genes in model organisms:
* Homo sapiens (human): GRIK1
* Mus musculus (house mouse): Grik1
* Rattus norvegicus (rat): Grik1
* Danio rerio (zebrafish): grik1b, grik1a

Cross-references:
* GO: 0005234 0015277
* TC: 1.A.10.1.5

References:
* Bettler B et al. Cloning of a novel glutamate receptor subunit, GluR5: expression in the nervous system during development. Neuron 5:583-95 (1990) PMID:1977421
